Amorolfine (USAN/INN)
KEGG drug D02923
Also called: Loceryl (TN)

Properties
  Formula: C21H35NO
  Exact mass: 317.2719
  Mol weight: 317.51

Efficacy
  Antifungal, Ergosterol biosynthesis inhibitor

Targets
  squalene epoxidase

Pathways of the targets
  Steroid biosynthesis (ko00100)

Classification
  Anatomical Therapeutic Chemical (ATC) classification > D DERMATOLOGICALS > D01 ANTIFUNGALS FOR DERMATOLOGICAL USE > D01A ANTIFUNGALS FOR TOPICAL USE > D01AE Other antifungals for topical use > D01AE16 Amorolfine
  Risk category of Japanese OTC drugs > Designated second-class OTC drugs > Inorganic and organic chemicals > Amorolfine
  Risk category of Japanese OTC drugs > Second-class OTC drugs > Inorganic and organic chemicals > Amorolfine
  Antimicrobials > Antifungals > Ergosterol biosynthesis inhibitor > Other ergosterol biosynthesis inhibitor

Comment
  Morpholine derivative
  ATC code: D01AE16
  Chemical structure group: DG00376
  Product (DG00376): D01720<JP>

Cross-references
  CAS: 78613-35-1
  PubChem: 17397080
  LigandBox: D02923
  NIKKAJI: J389.118F
